A drug

## Properties
  Formula: C13H19N3O5S2
  Exact mass: 361.0766
  Mol weight: 361.44

## Efficacy
  Antineoplastic

The drug described above: Sparsomycin (USAN/INN)
KEGG drug D05905

## Cross-references
  CAS: 1404-64-4
  PubChem: 47207564
  PDB-CCD: SPS[PDBj]
  LigandBox: D05905
  NIKKAJI: J9.501J
